# Excitatory amino acid transporter 3 (gene SLC1A1, UniProt Q95135, BMDBP02136)

Organism: Bos taurus
Type: enzyme
General function: Energy production and conversion
Specific function: Sodium-dependent, high-affinity amino acid transporter that mediates the uptake of L-glutamate and also L-aspartate and D-aspartate. Can also transport L-cysteine. Functions as a symporter that transports one amino acid molecule together with two or three Na(+) ions and one proton, in parallel with the counter-transport of one K(+) ion. Mediates Cl(-) flux that is not coupled to amino acid transport; this avoids the accumulation of negative charges due to aspartate and Na(+) symport. Plays an important role in L-glutamate and L-aspartate reabsorption in renal tubuli (By similarity). Plays a redundant role in the rapid removal of released glutamate from the synaptic cleft, which is essential for terminating the postsynaptic action of glutamate (By similarity). Negatively regulated by ARL6IP5 (By similarity).

## Pathways
Kidney Function (SMP0119376)

## Associated metabolites
Malonic acid; D-Glutamic acid